EC 5.3.1.21: corticosteroid side-chain-isomerase

Reaction catalysed:
- 21-hydroxyprogesterone = 20-hydroxy-3-oxopregn-4-en-21-al
Comments:
- An epimerization at C-20 and C-21 is probably catalyzed by the same enzyme.
Class: Isomerases (EC 5.-.-.-) > Intramolecular oxidoreductases (EC 5.3.-.-) > Interconverting aldoses and ketoses (EC 5.3.1.-)
Rhea reactions: 21-hydroxyprogesterone = 20-hydroxy-3-oxopregn-4-en-21-al (RHEA:17861)
